small nucleolar RNA SNORD112
KEGG ortholog K27131
Symbol: SNORD112

Genes in model organisms
* Homo sapiens (human): 124900271, 124900503, SNORD112
